A KEGG ortholog group

Pathways
  Protein processing in endoplasmic reticulum (map04141)

Diseases
  Cataract (H01202)

Functional classification
  KEGG Orthology (KO) > Brite Hierarchies > Protein families: genetic information processing > Chaperones and folding catalysts
  Chaperones and folding catalysts > Heat shock proteins > HSP20

Name of this ortholog: crystallin, alpha A
KEGG ortholog K09541
Symbol: CRYAA

Genes in model organisms
  Homo sapiens (human): CRYAA
  Mus musculus (house mouse): Cryaa
  Rattus norvegicus (rat): Cryaa
  Danio rerio (zebrafish): cryaa

References
  Derham BK and Harding JJ. Alpha-crystallin as a molecular chaperone. Prog Retin Eye Res 18:463-509 (1999) doi:10.1016/S1350-9462(98)00030-5
  Nagaraj RH et al. Acetylation of alphaA-crystallin in the human lens: effects on structure and chaperone function. Biochim Biophys Acta 1822:120-9 (2012) doi:10.1016/j.bbadis.2011.11.011
